A compound

Properties:
- Formula: C38H48N4O2
- Exact mass: 592.3777
- Mol weight: 592.81

Classification:
- Phytochemical compounds > Alkaloids > Alkaloids derived from lysine > Piperidine alkaloids

Name of this compound: Santiaguine
KEGG compound C10170

Cross-references:
- CAS: 528-31-4
- PubChem: 12356
- ChEBI: 114
- KNApSAcK: C00002071
- J-GLOBAL: J11.875C
